ACBD5 (Homo sapiens): relations recorded in Comparative Toxicogenomics Database
This database curates links between chemicals and genes. Its gene-to-gene pairs are inferred by rule, often only because both genes are linked to the same chemical, so the cited papers may not show a direct effect.

ACBD5 has its expression controlled by INS [PMID 28628672]; PIK3CA [PMID 20453058].
ACBD5 has its state changed by AQP7 [PMID 11972053, 32406909]; AQP9 [PMID 11972053, 19341753, 32406909]; AS3MT [PMID 28537708, 32406909]; CTSL [PMID 23968587, 32406909]; GSTO1 [PMID 16930657, 32406909]; PNP [PMID 12928150, 19248796, 32406909]; SLCO1B1 [PMID 16479312, 32406909].
ACBD5 is affected by 3-isobutyl-1-methyl-7H-xanthine [PMID 28628672]; 4,4'-sulfonyldiphenol [PMID 28628672, 34186270]; FR900359 [PMID 37730182]; Resveratrol [PMID 23557933]; aflatoxin B1 [PMID 27153756]; arsenite(3-) [PMID 32406909]; benzo[a]pyrene [PMID 27901495]; benzo[a]pyrene diol epoxide I [PMID 26238291]; bisphenol A [PMID 34186270]; bisphenol F [PMID 28628672, 34186270]; butanal [PMID 26079696]; caffeine [PMID 35688186]; cyclosporin A [PMID 20106945]; dexamethasone [PMID 28628672]; doxorubicin [PMID 29803840]; ethanol [PMID 23378141]; folic acid [PMID 23378141]; hydrogen peroxide [PMID 20044591]; indometacin [PMID 28628672]; ivermectin [PMID 32959892]; lead(0) [PMID 28903495]; leflunomide [PMID 28988120]; malathion [PMID 37047231]; methylmercury chloride [PMID 23103053, 28001369]; paracetamol [PMID 21420995, 33387578].
ACBD5 is affected by paraoxon [PMID 24413757]; permethrin [PMID 37047231]; silicon dioxide [PMID 25895662]; sunitinib [PMID 31533062]; valproic acid [PMID 23179753, 25979313, 29154799].
ACBD5 is in a complex with G3BP1.